Pathway: glycine biosynthesis
Organism: Shewanella amazonensis (strain ATCC BAA-1098 / SB2B)

Class: Amino-acid biosynthesis

Sub-pathway: glycine from L-serine
Step 1 of 1: Serine hydroxymethyltransferase, gene glyA (Sama_1014), UniProt A1S4B5, EC 2.1.2.1
  (6R)-5,10-methylene-5,6,7,8-tetrahydrofolate + glycine + H2O = (6S)-5,6,7,8-tetrahydrofolate + L-serine [RHEA:15481]
  Cofactors: pyridoxal 5'-phosphate
  Location: Cytoplasm
  Function: Catalyzes the reversible interconversion of serine and glycine with tetrahydrofolate (THF) serving as the one-carbon carrier. This reaction serves as the major source of one-carbon groups required for the biosynthesis of purines, thymidylate, methionine, and other important biomolecules. Also exhibits THF-independent aldolase activity toward beta-hydroxyamino acids, producing glycine and aldehydes, via a retro-aldol mechanism.
  Evidence for the pathway: by sequence model
